Summary of the DEPs involved in central carbon metabolism and fatty acids synthesis
Proteomic analysis reveals that sugar and fatty acid metabolisms play a central role in sterility of the male-sterile line 1355A of cotton. Yuanlong Wu, et al. J Biol Chem. 2019 Apr 26;294(17):7057-7067. PMC6497933, F6

Summary of the DEPs involved in central carbon metabolism and fatty acids synthesis. The pentose phosphate pathway, the glycolysis process, the tricarboxylic acid cycle, and the fatty acid biosynthesis are presented. G6PD (6-phosphogluconate dehydrogenase, ssp7623), TPI (triose-phosphate isomerase, ssp2201), PK (pyruvate kinase, ssp2703), LPD1 (dihydrolipoyl dehydrogenase, ssp8613), CSY4 (citrate synthase, ssp8508, ssp8520), SDH1–1(succinate dehydrogenase, ssp6709), CAC2 (biotin carboxylase 1, ssp5602). The regions derived from the same 1355B and 1355A 2-DE gel, are given on the left and right, respectively. The histogram and the representative 2-DE map are presented to show the results of 2-DE proteomic analysis. The heat map presents the results of label-free quantitative proteomic analysis. The proteins highlighted in blue are the DEPs from the 2-DE proteomic analysis; the proteins highlighted in orange are the DEPs from the label-free quantitative proteomic analysis. Molecular weight (Mr) and isoelectric point calculated by using molecular weight standards and the PD-Quest software.

Candidate Homo sapiens genes, from OCR of the figure and alias matching: G6PD, FRK, MAL, CIT
